Curated chemical-gene interactions, Comparative Toxicogenomics Database (part 1 of 22)
Organism: Rattus norvegicus

The compound deficiency results in increased expression of mRNA:
- Akt1, Bad, Blm, Bmp2, Brca2, Casp8ap2, Ccna2, Clspn, Cxcl2, Id1, Id2, Myh3, Notch4, Ntrk1, Pdgfra, Pik3r1, Rock2, Smad6, Smc4, Top2a, Top2b (PMID 26476374)
- Csf1, Dll1, Hes1, Myd88, Notch1, Rbpj, Tgfb1, Traf6 (PMID 24223152)
- Mmp14, Mmp2, Timp1, Timp2, Timp3, Timp4 (PMID 16980344)
- Ccl2, Cxcr4, Icam1, Il10, Mrc1 (PMID 22745725)
- Bax, Casp3, Myh7, Slc18a3 (PMID 25937560)
- Ccnd1, Cdk4, Gsk3b, Pcna (PMID 36940862)
- Cybb, Nox4, Nppb, Pxdn (PMID 24492474)
- Hmox1, Hspa1b, Mt2, Mt3 (PMID 17706837)
- Ddit3, Eif2ak3, Hspa5 (PMID 22226148)
- Ednra, Mmp9, Shc1 (PMID 23270704)
- Epo, Nos1, Nos2 (PMID 18331222)
- Il1b, Nos3, Tnf (PMID 12829860)
- Msra, Msrb2, Msrb3 (PMID 22230185)
- Adm, Ackr5 (PMID 10666155)
- Adora2a, Socs3 (PMID 27289578)
- Arg1, Ddah2 (PMID 27313889)
- Atp1b1, Scnn1a (PMID 11713096)
- Casr, Trpc1 (PMID 32956540)
- Dusp1, Junb (PMID 11577072)
- Ednrb, Nox1 (PMID 34478853)
- Egln1, Egln3 (PMID 23545307)
- Flt1, Vegfa (PMID 10613739)
- G6pd, Pgk1 (PMID 15225644)
- Hmgb1, Nfe2l2 (PMID 31629700)
- Hspa1a, Mt1a (PMID 19278353)
- Il6, Tlr4 (PMID 23082119)
- Adra1a (PMID 18084315)
- Agtr2 (PMID 19118600)
- Angpt2 (PMID 10854229)
- Cacna1h (PMID 12679337)
- Col1a1 (PMID 11981751)
- Col3a1 (PMID 28478070)
- Cycs (PMID 33413359)
- Ece1 (PMID 25469848)
- Edn1 (PMID 22860425)
- Egr1 (PMID 12468449)
- Epor (PMID 19497871)
- Ero1a (PMID 12752442)
- Esr1 (PMID 18457817)
- Gja1 (PMID 12958040)
- Glud1 (PMID 26593335)
- Hif1a (PMID 12595275)
- Mmp13 (PMID 25931318)
- Ngf (PMID 18541227)
- Ntrk2 (PMID 26095976)
- Odc1 (PMID 8421708)
- Pik3cg (PMID 37923178)
- Ptgs2 (PMID 21615343)
- Scd (PMID 22413010)
- Sdc2 (PMID 18803305)
- Serpine1 (PMID 15913578)
- Slc2a1 (PMID 11524615)
- Slc2a3 (PMID 23307114)
- Slc8a1 (PMID 17394575)
- Th (PMID 10486562)
- Tuft1 (PMID 20658530)

The compound deficiency results in increased expression of protein:
- Ccl2, Ifng, Il1b, Il6, Selp, Tgfb1, Tnf, Vcam1 (PMID 18635243)
- Ccna2, Ccnd1, Cdk2, Cdk4, Pcna (PMID 36940862)
- Ccnb1, Cdk1, Cxcr4, Itga5, Itgb1 (PMID 26476374)
- Ednra, Fshb, Mmp9, Shc1 (PMID 23270704)
- Bnip3, Keap1, Nppa (PMID 29139225)
- Cybb, Nox4, Pxdn (PMID 24492474)
- Ddit3, Hspa5, Xbp1 (PMID 21337367)
- Dnm1l, Fis1, Mief1 (PMID 25911325)
- Hmgb1, Myd88, Nfe2l2 (PMID 31629700)
- Adora2a, Socs3 (PMID 27289578)
- Akt1, Pik3cg (PMID 37923178)
- Bax, Casp3 (PMID 25450231)
- Bcl2, Tp53 (PMID 10657591)
- Casr, Trpc1 (PMID 32956540)
- Cobll1, Fn1 (PMID 34355838)
- Col4a1, Csrp2 (PMID 36414118)
- Dll1, Notch1 (PMID 24223152)
- Ednrb, Nox1 (PMID 34478853)
- Eif2ak3, Lhb (PMID 22226148)
- Epo, Nos2 (PMID 18331222)
- Hdac1, Hdac5 (PMID 22711276)
- Hspa1a, Nfe2l1 (PMID 19278353)
- Insr, Slc2a2 (PMID 25352008)
- Mmp14, Mmp2 (PMID 16980344)
- Adm (PMID 10666155)
- Adrb1 (PMID 10192281)
- Agtr2 (PMID 19118600)
- Apaf1 (PMID 21468576)
- Ca9 (PMID 36527649)
- Col1a1 (PMID 11981751)
- Cycs (PMID 33413359)
- Dusp1 (PMID 11577072)
- Edn1 (PMID 25469848)
- Epas1 (PMID 18353899)
- Epor (PMID 19497871)
- Ero1a (PMID 12752442)
- Esr1 (PMID 15927375)
- Fos (PMID 8809800)
- Gja1 (PMID 12958040)
- Glud1 (PMID 26593335)
- Hif1a (PMID 12595275)
- Hmox1 (PMID 11406497)
- Hspa1b (PMID 17706837)
- Icam1 (PMID 20740350)
- Kdr (PMID 34541741)
- Lgals3 (PMID 32003113)
- Nos1 (PMID 10956627)
- Nos3 (PMID 10747003)
- Ntrk2 (PMID 26095976)
- Rela (PMID 21296072)
- Scnn1a (PMID 11713096)
- Sdc2 (PMID 18803305)
- Sh3bp5 (PMID 28315715)
- Slc2a1 (PMID 11524615)
- Slc8a1 (PMID 17394575)
- Vegfa (PMID 12563064)

The compound results in increased expression of mRNA:
- Actg2, Atp1b1, Basp1, C1qb, Ccn2, Clca2, Des, Ebf1, Fabp5, Fetub, Gapdh, Gpnmb, Gstp1, Homer1, Igf1, Lcn2, Ldha, Lgals3, Mapk13, Mir21, Mir34a, Pgk1, Prdx1, Prkaa2, Retnla, Rps27l, S100a10, S100g, Septin3, Sftpd, Sp4, Timp1, Tmem176b, Vim (PMID 22911455)
- Gpx1, Mt1a, Mt2, Mt3, Sod1, Sod2 (PMID 15680347)
- Ccl2, Il6, Spp1 (PMID 18941502)
- Il1b, Tnf (PMID 38511245)
- Acta2 (PMID 16617452)
- Msrb3 (PMID 22230185)
- Prdx6 (PMID 12851211)

The compound deficiency results in decreased expression of protein:
- Agt, Agtr1a (PMID 19118600)
- Bax, Ccnd1 (PMID 26476374)
- Bcl2, Bcl2l1 (PMID 11042672)
- Cat, Sod1 (PMID 37923178)
- Esr1, Esr2 (PMID 24333797)
- Gnai2, Gnas (PMID 10192281)
- Mfn1, Opa1 (PMID 27684054)
- Scnn1b, Scnn1g (PMID 12372821)
- Ahr (PMID 10570039)
- Cox4i1 (PMID 28751209)
- Ddah2 (PMID 27313889)
- Ednrb (PMID 28985491)
- Gja1 (PMID 23270704)
- Hmox1 (PMID 29139225)
- Hsd11b2 (PMID 35378222)
- Kcna5 (PMID 18984061)
- Kcnb1 (PMID 31930969)
- Klf4 (PMID 28478070)
- Mfn2 (PMID 26593335)
- Nos1 (PMID 10956627)
- Nos3 (PMID 10747003)
- Ocln (PMID 23082119)
- Pde2a (PMID 24899690)
- Prdx6 (PMID 20923568)
- Sirt1 (PMID 25352008)
- Star (PMID 22226148)
- Tgfb1 (PMID 11981751)

The compound deficiency results in decreased expression of mRNA:
- Acadm, Ache, Atp2a2, Ryr2, Slc8a1 (PMID 25937560)
- Echdc1, Hspa4l, Lefty2, Nucb2, Rspo3 (PMID 26476374)
- Atg5, Becn1 (PMID 28983604)
- Bcl2, Bcl2l1 (PMID 11042672)
- Esr1, Esr2 (PMID 24333797)
- Agtr1a (PMID 19118600)
- Bdnf (PMID 18541227)
- Gja1 (PMID 23270704)
- Hsd11b2 (PMID 35378222)
- Il4 (PMID 22745725)
- Kcna5 (PMID 18984061)
- Klf4 (PMID 28478070)
- Mfn2 (PMID 26593335)
- Nos3 (PMID 10747003)
- Pde2a (PMID 24899690)
- Prdx6 (PMID 20923568)
- Sirt1 (PMID 25352008)
- Star (PMID 22226148)
- Tgfb1 (PMID 11981751)

The compound results in decreased expression of mRNA:
- Aoc3, Ackr5, Hpgd, Mir126b, Mir150, Mir151, Mir335, Mir342, Tas2r119 (PMID 22911455)
- Kdr, Nos3, Vegfa (PMID 28576411)
- Plin2, Pparg, Sftpb (PMID 16617452)

The compound results in increased expression of protein:
- Ccl2, Il6, Pde4b, Spp1 (PMID 18941502)
- Bcl2, Vegfa (PMID 22148982)
- Tgfb1, Tnf (PMID 18353229)
- Acta2 (PMID 16617452)
- Gpnmb (PMID 22911455)
- Il1b (PMID 38511245)
- Prdx6 (PMID 12851211)
- Sod2 (PMID 8200984)

The compound deficiency results in increased phosphorylation of protein:
- Akt1, Gsk3b (PMID 24658657)
- Foxo3, Mtor (PMID 28983604)
- Mapk1, Mapk3 (PMID 28478070)
- Ntrk1 (PMID 26476374)
- Sp1 (PMID 23814049)
- Src (PMID 15913578)

The compound deficiency affects the expression of mRNA:
- Cat, Psen1, Psen2, Ptgs2, Sod1, Sod2 (PMID 17963755)
- Esr2, Pgr (PMID 18457817)
- Esr1 (PMID 24333797)

The compound deficiency results in increased activity of protein:
- Alox15 (PMID 18984061)
- Casp3 (PMID 11042672)
- G6pd (PMID 15225644)
- Mapk8 (PMID 12892836)
- Mmp2 (PMID 16980344)
- Mpo (PMID 20740350)
- Odc1 (PMID 8421708)

The compound results in increased phosphorylation of protein:
- Mapk1, Mapk3, Mapk8, Mapk9 (PMID 20812253)
- Nfkbia, Rela (PMID 38511245)

The compound results in decreased expression of protein:
- Plin2, Pparg, Sftpb (PMID 16617452)
- Adrb2 (PMID 19098126)
- Mbp (PMID 35212449)

The compound deficiency results in decreased activity of protein:
- Cyp1a1, Cyp2b1 (PMID 32416225)
- Cat (PMID 16770732)
- Kcna5 (PMID 18984061)
- Sod1 (PMID 20740350)

The compound deficiency results in increased cleavage of protein:
- Casp3 (PMID 28983604)
- Casp9 (PMID 15786717)
- Parp1 (PMID 11042672)

The compound deficiency affects the expression of protein:
- Esr1, Esr2 (PMID 24333797)
- Slc1a2 (PMID 15927375)

The compound deficiency results in decreased phosphorylation of protein:
- Mapk1, Mapk3 (PMID 29139225)
- Pik3r1 (PMID 25352008)

The compound deficiency results in increased secretion of protein:
- Alb (PMID 21296072)
- Vegfa (PMID 10613739)

The compound deficiency results in decreased expression of protein modified form:
- Bad, Igf1r (PMID 29139225)

The compound results in increased expression of:
- Cat, Gsr (PMID 2518282)

The compound results in increased activity of protein:
- Cyp1a2 (PMID 10640292)
- Sod2 (PMID 20812253)

The compound results in increased expression of mRNA alternative form:
- Ache (PMID 19729061)

The compound results in decreased expression of protein modified form:
- Ager (PMID 17343756)

The compound deficiency results in increased expression of protein modified form:
- Bad (PMID 29139225)

The compound deficiency results in decreased secretion of protein:
- Bdnf (PMID 18541227)

The compound deficiency results in decreased methylation of promoter:
- Ednrb (PMID 34478853)

The compound deficiency results in increased expression of:
- Epo (PMID 21120517)

The compound results in decreased activity of protein:
- Gpx1 (PMID 15680347)

The compound affects the susceptibility to protein:
- Gsr (PMID 2343184)

The compound deficiency results in increased stability of protein:
- Hif1a (PMID 19324842)

The compound deficiency results in increased methylation of promoter:
- Hsd11b2 (PMID 35378222)

The compound deficiency results in increased expression of mRNA alternative form:
- Kcnma1 (PMID 28090300)

The compound deficiency results in increased expression of protein alternative form:
- Kcnma1 (PMID 28090300)

The compound deficiency affects the localization of protein modified form:
- Notch1 (PMID 24223152)

The compound affects the localization of protein:
- Plcd1 (PMID 12850505)

The compound results in increased secretion of protein:
- Pomc (PMID 2846107)

The compound affects the expression of mRNA:
- Tnf (PMID 11098977)

Interactions in context:
- [the compound deficiency co-treated with Blood Glucose deficiency co-treated with Particulate Matter] results in increased expression of 1700001K19RIKL mRNA (PMID 33729688)
- [the compound deficiency co-treated with Blood Glucose deficiency co-treated with Particulate Matter] results in decreased expression of 9530082P21RIKL mRNA (PMID 33729688)
- [the compound deficiency co-treated with Blood Glucose deficiency co-treated with Particulate Matter] results in increased expression of A2M mRNA (PMID 33729688)
- [the compound deficiency co-treated with Blood Glucose deficiency co-treated with Particulate Matter] results in increased expression of AACS mRNA (PMID 33729688)
- [the compound deficiency co-treated with Blood Glucose deficiency co-treated with Particulate Matter] results in decreased expression of ABCA1 mRNA (PMID 33729688)
- [the compound deficiency co-treated with Blood Glucose deficiency co-treated with Particulate Matter] results in increased expression of ABCA4 mRNA (PMID 33729688)
- [the compound deficiency co-treated with Blood Glucose deficiency co-treated with Particulate Matter] results in decreased expression of ABCC8 mRNA (PMID 33729688)
- [the compound deficiency co-treated with Blood Glucose deficiency co-treated with Particulate Matter] results in increased expression of ABHD2 mRNA (PMID 33729688)
- [the compound deficiency co-treated with Blood Glucose deficiency co-treated with Particulate Matter] results in decreased expression of ABI3BP mRNA (PMID 33729688)
- Trimetazidine promotes the reaction [the compound deficiency results in decreased expression of ACADM mRNA] (PMID 25937560)
- EPO protein inhibits the reaction [the compound results in increased expression of ACHE mRNA alternative form] (PMID 19729061)
- Trimetazidine promotes the reaction [the compound deficiency results in decreased expression of ACHE mRNA] (PMID 25937560)
- [the compound deficiency co-treated with Glucose deficiency] affects the activity of ACO1 protein (PMID 16135072)
- the compound inhibits the reaction [[the compound deficiency co-treated with Glucose deficiency] affects the activity of ACO1 protein] (PMID 16135072)
- [Glucose co-treated with the compound] affects the activity of ACO2 protein (PMID 11520895)
- manganese(III)-tetrakis(4-benzoic acid)porphyrin inhibits the reaction [[Glucose co-treated with the compound] affects the activity of ACO2 protein] (PMID 11520895)
- manganese tetrakis-(N-ethyl-2 pyridyl) porphyrin inhibits the reaction [[Glucose co-treated with the compound] affects the activity of ACO2 protein] (PMID 11520895)
- [the compound deficiency co-treated with Blood Glucose deficiency co-treated with Particulate Matter] results in increased expression of ACP5 mRNA (PMID 33729688)
- [the compound deficiency co-treated with Glucose deficiency] results in increased expression of ACSL4 protein (PMID 36806343)
- qishen yiqi inhibits the reaction [[the compound deficiency co-treated with Glucose deficiency] results in increased expression of ACSL4 protein] (PMID 36806343)
- [the compound deficiency co-treated with Blood Glucose deficiency co-treated with Particulate Matter] results in increased expression of ACTA1 mRNA (PMID 33729688)
- 2-chloro-5-nitrobenzanilide inhibits the reaction [Rosiglitazone inhibits the reaction [the compound results in decreased expression of ACTA2 mRNA]] (PMID 16617452)
- 2-chloro-5-nitrobenzanilide inhibits the reaction [Rosiglitazone inhibits the reaction [the compound results in decreased expression of ACTA2 protein]] (PMID 16617452)
- Rosiglitazone inhibits the reaction [the compound results in increased expression of ACTA2 mRNA] (PMID 16617452)
- Rosiglitazone inhibits the reaction [the compound results in increased expression of ACTA2 protein] (PMID 16617452)
- ACTG1 protein results in decreased susceptibility to [the compound deficiency co-treated with Glucose deficiency] (PMID 21124846)
- [the compound deficiency co-treated with Blood Glucose deficiency co-treated with Particulate Matter] results in increased expression of ACTN1 mRNA (PMID 33729688)
- [the compound deficiency co-treated with Blood Glucose deficiency co-treated with Particulate Matter] results in increased expression of ADAM12 mRNA (PMID 33729688)
- [the compound deficiency co-treated with Blood Glucose deficiency co-treated with Particulate Matter] results in decreased expression of ADAM1A mRNA (PMID 33729688)
- [the compound deficiency co-treated with Blood Glucose deficiency co-treated with Particulate Matter] results in increased expression of ADAMTS1 mRNA (PMID 33729688)
- [the compound deficiency co-treated with Blood Glucose deficiency co-treated with Particulate Matter] results in increased expression of ADAMTS4 mRNA (PMID 33729688)
- [the compound deficiency co-treated with Blood Glucose deficiency co-treated with Particulate Matter] results in increased expression of ADAMTS9 mRNA (PMID 33729688)
- [the compound deficiency co-treated with Blood Glucose deficiency co-treated with Particulate Matter] results in decreased expression of ADAR mRNA (PMID 33729688)
- [the compound deficiency co-treated with Blood Glucose deficiency co-treated with Particulate Matter] results in decreased expression of ADCY1 mRNA (PMID 33729688)
- [the compound deficiency co-treated with Blood Glucose deficiency co-treated with Particulate Matter] results in increased expression of ADCYAP1R1 mRNA (PMID 33729688)
- [the compound deficiency co-treated with Blood Glucose deficiency co-treated with Particulate Matter] results in increased expression of ADGB mRNA (PMID 33729688)
- [the compound deficiency co-treated with Blood Glucose deficiency co-treated with Particulate Matter] results in increased expression of ADGRA1 mRNA (PMID 33729688)
- [Blood Glucose deficiency co-treated with the compound deficiency] results in increased expression of ADGRE1 mRNA (PMID 27693381)
- 2-(4-(2-carboxyethyl)phenethylamino)-5'-N-ethylcarboxamidoadenosine promotes the reaction [the compound deficiency results in increased expression of ADORA2A mRNA] (PMID 27289578)
- 2-(4-(2-carboxyethyl)phenethylamino)-5'-N-ethylcarboxamidoadenosine promotes the reaction [the compound deficiency results in increased expression of ADORA2A protein] (PMID 27289578)
- the compound deficiency results in increased susceptibility to [Dobutamine binds to and results in increased activity of ADRB1 protein] (PMID 10192281)
- N-(oxo-5,6-dihydrophenanthridin-2-yl)-N,N-dimethylacetamide hydrochloride inhibits the reaction [[[the compound deficiency co-treated with Blood Glucose deficiency] co-treated with [the compound co-treated with Blood Glucose]] results in decreased expression of AGER protein] (PMID 25446913)
- N-(oxo-5,6-dihydrophenanthridin-2-yl)-N,N-dimethylacetamide hydrochloride inhibits the reaction [[[the compound deficiency co-treated with Blood Glucose deficiency] co-treated with [the compound co-treated with Blood Glucose]] results in decreased expression of AGER protein alternative form] (PMID 25446913)
- [[the compound deficiency co-treated with Blood Glucose deficiency] co-treated with [the compound co-treated with Blood Glucose]] affects the expression of AGER protein (PMID 25446913)
- [[the compound deficiency co-treated with Blood Glucose deficiency] co-treated with [the compound co-treated with Blood Glucose]] results in decreased expression of AGER protein alternative form (PMID 25446913)
- [the compound deficiency co-treated with Blood Glucose deficiency] results in decreased expression of AGER protein (PMID 25446913)
- acetovanillone inhibits the reaction [AGT protein results in increased abundance of the compound] (PMID 14597645)
- AGT protein results in increased abundance of the compound (PMID 14597645)
- bisphenol A inhibits the reaction [Estradiol inhibits the reaction [[the compound deficiency co-treated with Blood Glucose deficiency] results in increased expression of and results in increased secretion of AGT protein modified form]] (PMID 32319667)
- Estradiol inhibits the reaction [[the compound deficiency co-treated with Blood Glucose deficiency] results in increased expression of and results in increased secretion of AGT protein modified form] (PMID 32319667)
- [the compound deficiency co-treated with Blood Glucose deficiency] results in increased expression of and results in increased secretion of AGT protein modified form (PMID 32319667)
- the compound deficiency promotes the reaction [AGT protein results in increased expression of NOS3 protein] (PMID 11897773)
- the compound deficiency promotes the reaction [AGT protein results in increased expression of VEGFA protein] (PMID 11897773)
- tempol inhibits the reaction [AGT protein results in increased abundance of the compound] (PMID 14597645)
- Valsartan inhibits the reaction [AGT protein results in increased abundance of the compound] (PMID 14597645)
- Valsartan inhibits the reaction [the compound deficiency promotes the reaction [AGT protein results in increased expression of NOS3 protein]] (PMID 11897773)
- Valsartan inhibits the reaction [the compound deficiency promotes the reaction [AGT protein results in increased expression of VEGFA protein]] (PMID 11897773)
- bisphenol A inhibits the reaction [Estradiol inhibits the reaction [[the compound deficiency co-treated with Blood Glucose deficiency] results in increased expression of AGTR1B protein]] (PMID 32319667)
- Estradiol inhibits the reaction [[the compound deficiency co-treated with Blood Glucose deficiency] results in increased expression of AGTR1B protein] (PMID 32319667)
- [the compound deficiency co-treated with Blood Glucose deficiency] results in increased expression of AGTR1B protein (PMID 32319667)
- [the compound co-treated with Glucose] results in decreased expression of AIFM1 protein (PMID 33225685)
- protosappanin A inhibits the reaction [[the compound co-treated with Glucose] results in decreased expression of AIFM1 protein] (PMID 33225685)
- [Nitrites co-treated with the compound deficiency] results in increased activity of AK1 protein (PMID 22892143)
- [the compound deficiency co-treated with Blood Glucose deficiency co-treated with Particulate Matter] results in increased expression of AKAP12 mRNA (PMID 33729688)
- AKR1B1 protein inhibits the reaction [the compound deficiency results in increased phosphorylation of EIF2AK3 protein] (PMID 19041636)
- AKR1B1 protein inhibits the reaction [the compound deficiency results in increased phosphorylation of EIF2A protein] (PMID 19041636)
- [the compound deficiency co-treated with Blood Glucose deficiency co-treated with Particulate Matter] results in decreased expression of AKR1C14 mRNA (PMID 33729688)
- 2-(4-morpholinyl)-8-phenyl-4H-1-benzopyran-4-one inhibits the reaction [[Capsaicin co-treated with the compound deficiency co-treated with the compound] results in increased phosphorylation of AKT1 protein] (PMID 19011674)
- 2-(4-morpholinyl)-8-phenyl-4H-1-benzopyran-4-one inhibits the reaction [the compound deficiency results in increased phosphorylation of AKT1 protein] (PMID 36940862)
- [Capsaicin co-treated with the compound deficiency co-treated with the compound] results in increased phosphorylation of AKT1 protein (PMID 19011674)
- cobaltiprotoporphyrin promotes the reaction [the compound deficiency results in increased phosphorylation of AKT1 protein] (PMID 24658657)
- GW 441756 inhibits the reaction [the compound deficiency results in increased phosphorylation of AKT1 protein] (PMID 26476374)
- [kaempferol co-treated with 2-(4-morpholinyl)-8-phenyl-4H-1-benzopyran-4-one] inhibits the reaction [the compound deficiency results in increased phosphorylation of AKT1 protein] (PMID 36940862)
- kaempferol inhibits the reaction [the compound deficiency results in increased expression of AKT1 mRNA] (PMID 36940862, 37923178)
- kaempferol inhibits the reaction [the compound deficiency results in increased expression of AKT1 protein] (PMID 37923178)
- kaempferol inhibits the reaction [the compound deficiency results in increased phosphorylation of AKT1 protein] (PMID 36940862)
- NGF protein inhibits the reaction [Quercetin inhibits the reaction [the compound deficiency results in increased phosphorylation of AKT1 protein]] (PMID 26476374)
- Quercetin inhibits the reaction [the compound deficiency results in increased expression of AKT1 mRNA] (PMID 26476374)
- Quercetin inhibits the reaction [the compound deficiency results in increased phosphorylation of AKT1 protein] (PMID 26476374)
- Sildenafil Citrate inhibits the reaction [the compound deficiency results in increased phosphorylation of AKT1 protein] (PMID 36940862)
- tin protoporphyrin IX inhibits the reaction [cobaltiprotoporphyrin promotes the reaction [the compound deficiency results in increased phosphorylation of AKT1 protein]] (PMID 24658657)
- cobaltous chloride inhibits the reaction [the compound deficiency results in increased secretion of ALB protein] (PMID 21296072)
- [the compound deficiency co-treated with Blood Glucose deficiency co-treated with Particulate Matter] results in increased expression of ALCAM mRNA (PMID 33729688)
- [the compound deficiency co-treated with Blood Glucose deficiency co-treated with Particulate Matter] results in decreased expression of ALDH1A1 mRNA (PMID 33729688)
- [the compound deficiency co-treated with Blood Glucose deficiency co-treated with Particulate Matter] results in decreased expression of ALDH3A1 mRNA (PMID 33729688)
- ALOX15 protein promotes the reaction [the compound deficiency results in decreased activity of KCNA5 protein] (PMID 18984061)
- cinnamyl-3,4-dihydroxycyanocinnamate inhibits the reaction [[[the compound deficiency results in increased activity of ALOX15 protein] which results in increased chemical synthesis of 15-hydroxy-5,8,11,13-eicosatetraenoic acid] which results in decreased expression of KCNA5 mRNA] (PMID 18984061)
- Masoprocol inhibits the reaction [[[the compound deficiency results in increased activity of ALOX15 protein] which results in increased chemical synthesis of 15-hydroxy-5,8,11,13-eicosatetraenoic acid] which results in decreased expression of KCNA5 mRNA] (PMID 18984061)
- [the compound deficiency results in increased activity of ALOX15 protein] which results in increased chemical synthesis of 15-hydroxy-5,8,11,13-eicosatetraenoic acid (PMID 18984061)
- [[the compound deficiency results in increased activity of ALOX15 protein] which results in increased chemical synthesis of 15-hydroxy-5,8,11,13-eicosatetraenoic acid] which results in decreased expression of KCNA5 mRNA (PMID 18984061)
- [[the compound deficiency results in increased activity of ALOX15 protein] which results in increased chemical synthesis of 15-hydroxy-5,8,11,13-eicosatetraenoic acid] which results in decreased expression of KCNA5 protein (PMID 18984061)
- caffeic acid inhibits the reaction [[the compound deficiency co-treated with Glucose deficiency] affects the localization of ALOX5 protein] (PMID 18951527)
- Edaravone inhibits the reaction [[the compound deficiency co-treated with Glucose deficiency] affects the localization of ALOX5 protein] (PMID 18951527)
- [the compound deficiency co-treated with Glucose deficiency] affects the localization of ALOX5 protein (PMID 18951527)
- SB 203580 inhibits the reaction [[the compound deficiency co-treated with Glucose deficiency] affects the localization of ALOX5 protein] (PMID 18951527)
- [the compound deficiency co-treated with Blood Glucose deficiency co-treated with Particulate Matter] results in increased expression of ALOX5AP mRNA (PMID 33729688)
- [the compound deficiency co-treated with Blood Glucose deficiency co-treated with Particulate Matter] results in increased expression of ANGPT2 mRNA (PMID 33729688)
- [the compound deficiency co-treated with Blood Glucose deficiency co-treated with Particulate Matter] results in decreased expression of ANGPTL1 mRNA (PMID 33729688)
- [the compound deficiency co-treated with Blood Glucose deficiency co-treated with Particulate Matter] results in decreased expression of ANGPTL2 mRNA (PMID 33729688)
- [the compound deficiency co-treated with Blood Glucose deficiency co-treated with Particulate Matter] results in increased expression of ANGPTL4 mRNA (PMID 33729688)
- [dan-shen root extract co-treated with Andrographis paniculata extract] inhibits the reaction [[the compound deficiency co-treated with Blood Glucose deficiency co-treated with Particulate Matter] results in decreased expression of ANGPTL7 mRNA] (PMID 33729688)
- [the compound deficiency co-treated with Blood Glucose deficiency co-treated with Particulate Matter] results in decreased expression of ANGPTL7 mRNA (PMID 33729688)
- [the compound deficiency co-treated with Blood Glucose deficiency co-treated with Particulate Matter] results in decreased expression of ANKRD10 mRNA (PMID 33729688)
- [the compound deficiency co-treated with Blood Glucose deficiency co-treated with Particulate Matter] results in increased expression of ANKRD2 mRNA (PMID 33729688)
- [the compound deficiency co-treated with Blood Glucose deficiency co-treated with Particulate Matter] results in decreased expression of AOX1 mRNA (PMID 33729688)
- [the compound deficiency co-treated with Blood Glucose deficiency co-treated with Particulate Matter] results in increased expression of APLN mRNA (PMID 33729688)
- [the compound deficiency co-treated with Blood Glucose deficiency co-treated with Particulate Matter] results in decreased expression of APOL9A mRNA (PMID 33729688)
- [AQP1 protein results in increased stability of EPAS1 protein] promotes the reaction [the compound deficiency results in increased expression of EPAS1 protein] (PMID 23545307)
- the compound deficiency inhibits the reaction [AQP1 protein results in decreased expression of EGLN3 mRNA] (PMID 23545307)
- AQP3 protein promotes the reaction [the compound deficiency results in increased expression of EGLN3 mRNA] (PMID 23545307)
- AQP3 protein promotes the reaction [the compound deficiency results in increased expression of VEGFA mRNA] (PMID 23545307)
- [AQP3 protein results in increased stability of EPAS1 protein] promotes the reaction [the compound deficiency results in increased expression of EPAS1 protein] (PMID 23545307)
- benzyloxycarbonylleucyl-leucyl-leucine aldehyde inhibits the reaction [the compound inhibits the reaction [AQP3 protein results in increased stability of EPAS1 protein]] (PMID 23545307)
- [the compound deficiency co-treated with AQP3 protein] results in increased expression of EGLN1 mRNA (PMID 23545307)
- [the compound deficiency co-treated with AQP3 protein] results in increased expression of PGK1 mRNA (PMID 23545307)
- [the compound deficiency co-treated with Blood Glucose deficiency co-treated with Particulate Matter] results in increased expression of AQP3 mRNA (PMID 33729688)
- the compound deficiency inhibits the reaction [AQP3 protein results in decreased expression of EGLN3 mRNA] (PMID 23545307)
- the compound inhibits the reaction [AQP3 protein results in increased stability of EPAS1 protein] (PMID 23545307)
- [AQP5 protein results in increased stability of EPAS1 protein] promotes the reaction [the compound deficiency results in increased expression of EPAS1 protein] (PMID 23545307)
- benzyloxycarbonylleucyl-leucyl-leucine aldehyde inhibits the reaction [the compound inhibits the reaction [AQP5 protein results in increased stability of EPAS1 protein]] (PMID 23545307)
- the compound inhibits the reaction [AQP5 protein results in increased stability of EPAS1 protein] (PMID 23545307)
- [the compound deficiency co-treated with Blood Glucose deficiency co-treated with Particulate Matter] results in increased expression of AQP9 mRNA (PMID 33729688)
- [the compound deficiency co-treated with Glucose deficiency] results in increased expression of AR mRNA (PMID 37606869)
- tetrahydropalmatine inhibits the reaction [[the compound deficiency co-treated with Glucose deficiency] results in increased expression of AR mRNA] (PMID 37606869)
- [the compound deficiency co-treated with Blood Glucose deficiency co-treated with Particulate Matter] results in increased expression of AREG mRNA (PMID 33729688)

Compound: Oxygen (MeSH D010100)
